Reaction: anthraniloyl-CoA + 3-oxodecanoic acid = 2-heptyl-4(1H)-quinolone + CO2 + CoA + H2O
Mass and charge balanced.
Compounds:
- anthraniloyl-CoA (MNXM1182; chebi:57331), C28H37N8O17P3S, charge -4, SMILES CC(C)(COP(=O)([O-])OP(=O)([O-])OC[C@H]1O[C@@H](N2C=NC3=C2N=CN=C3N)[C@H](O)[C@@H]1OP(=O)([O-])[O-])[C@@H](O)C(=O)NCCC(=O)NCCSC(=O)C1=CC=CC=C1N
- 3-oxodecanoic acid (MNXM36754; chebi:37157), C10H18O3, charge 0, SMILES CCCCCCCC(=O)CC(=O)O
- 2-heptyl-4(1H)-quinolone (MNXM1364574; chebi:62219), C16H21NO, charge 0, SMILES CCCCCCCC1=CC(=O)C2=CC=CC=C2N1
- CO2 (MNXM13; chebi:16526), CO2, charge 0, SMILES O=C=O
- CoA (MNXM727276; chebi:57287), C21H32N7O16P3S, charge -4, SMILES CC(C)(COP(=O)([O-])OP(=O)([O-])OC[C@H]1O[C@@H](N2C=NC3=C2N=CN=C3N)[C@H](O)[C@@H]1OP(=O)([O-])[O-])[C@@H](O)C(=O)NCCC(=O)NCCS
- H2O (WATER; mnx:WATER), H2O, charge 0, SMILES [H]O[H]

The same reaction in each source database:
- KEGG: 3-Oxodecanoate + Anthraniloyl-CoA <=> CoA + 2-Heptyl-4(1H)-quinolone + CO2 + H2O
- ModelSEED: H+ + Anthranilyl-CoA + 3-Oxodecanoate = H2O + CoA + CO2 + 2-heptyl-4(1H)-quinolone

Names: anthraniloyl-CoA:3-oxodecanoate C-anthraniloyltransferase (decarboxylating); 2-heptyl-4(1H)-quinolone synthase
EC numbers: 2.3.1.230 (2-heptyl-4(1H)-quinolone synthase)
Source identifiers: KEGG R10589, ModelSEED rxn40345
MetaNetX MNXR113916
